a short-chain (2E)-2-methyl-2-enoyl-CoA (cpd45213) in ModelSEED biochemistry

formula C26H37N7O17P3RS, charge -4; SMILES *C/C=C(\C)C(=O)SCCNC(=O)CCNC(=O)[C@H](O)C(C)(C)COP(=O)([O-])OP(=O)([O-])OC[C@H]1O[C@@H](n2cnc3c(N)ncnc32)[C@H](O)[C@@H]1OP(=O)([O-])[O-]

MetaCyc Short-Chain-2-Methyl-2E-enoyl-CoA

Formed in:
- Multi-methyl-branched acyl-CoA + ETF-Oxidized <=> ETF-Reduced + a short-chain (2E)-2-methyl-2-enoyl-CoA (rxn57030)
- a short-chain (3S)-3-hydroxy-2-methylacyl-CoA <=> H2O + a short-chain (2E)-2-methyl-2-enoyl-CoA (rxn59684)